Pathway figure: Positive Role and Mechanism of Herbal Medicine in Parkinson's Disease
Paper: The Positive Role and Mechanism of Herbal Medicine in Parkinson's Disease. Rong Yin, et al. Oxid Med Cell Longev. 2021;2021:9923331. PMC8457986, F3
Possible Homo sapiens genes, matched automatically to the figure's text: NLRP3, CASP1, ATF4, KEAP1, BAD

Caption: Main signaling pathways involved in Parkinson's disease that are targeted by herbs or their bioactive ingredients. (a) The generation of ROS and their toxicity to neurons. iNOS: inducible nitric oxide synthase. (b) AMPK/mTOR signaling pathway. (c) The metabolism of DOPA. (d) ERK/MAPK signaling pathway. (e) The crosstalk of the NF-κB, PI3K, NRF2, and p38 MAPK pathways. (f) CASP-1/IL-1β signaling pathway. (g) Grp94/Bip/ATF4 signaling pathway. (h) JNK-Bcl2/XL singaling pathway.
